6-ethyl-6-(4-((phenylthio)methyl)phenyl)-6,7-dihydrobenzo(b)pyrrolo(1,2-d)(1,4)oxazepin-7-one
Homo sapiens, Comparative Toxicogenomics Database, MeSH C558526

6-ethyl-6-(4-((phenylthio)methyl)phenyl)-6,7-dihydrobenzo(b)pyrrolo(1,2-d)(1,4)oxazepin-7-one results in decreased activity of protein:
- ADK (PMID 21319802)

Effects on cell and tissue processes:
- 6-ethyl-6-(4-((phenylthio)methyl)phenyl)-6,7-dihydrobenzo(b)pyrrolo(1,2-d)(1,4)oxazepin-7-one results in increased apoptotic process, in HL-60 Cells (PMID 21319802)
- 6-ethyl-6-(4-((phenylthio)methyl)phenyl)-6,7-dihydrobenzo(b)pyrrolo(1,2-d)(1,4)oxazepin-7-one results in decreased cell population proliferation, in K562 Cells (PMID 21319802)
- 6-ethyl-6-(4-((phenylthio)methyl)phenyl)-6,7-dihydrobenzo(b)pyrrolo(1,2-d)(1,4)oxazepin-7-one results in decreased cell population proliferation, in HL-60 Cells (PMID 21319802)
